# RIMS1 (regulating synaptic membrane exocytosis 1)

Organism: Homo sapiens
Source: PhosphoSitePlus regulatory sites

Modified sites with a known effect (1):
- K488 sumoylation: AVLMRKAkREKVETM | function: molecular association, regulation | process: neural plasticity; exocytosis, induced | protein binding: CACNA1A (induced) | PMID 24290762

Protein type: Adaptor/scaffold; Vesicle
UniProt: Q86UR5
